Drug: Darovasertib (USAN)
KEGG drug D12139

[Properties]
* Formula: C22H23F3N8O
* Exact mass: 472.1947
* Mol weight: 472.47

[Efficacy]
* Antineoplastic

[Comment]
* Treatment of metastatic uveal melanoma and other tumors harboring mutations in GNAQ orGNA11 that activate the PKC signaling pathway

[Cross-references]
* CAS: 1874276-76-2
* PubChem: 497620552
* PDB-CCD: W39[PDBj]
